numa1 (ZFIN:ZDB-GENE-110517-1)
GO-CAM causal activity model. Organism: Danio rerio.

Annotated activities:
- numa1 has protein binding; input dvl3a [PMID 21074723]
Other statements:
- numa1 (located in cell cortex) [PMID 21074723]
- numa1 (located in cytoplasm) [PMID 21074723]
- numa1 (located in spindle) [PMID 21074723]